MNXR110644: R06919

Reaction: NADH (MNXM10) + 2 H(+) (MNXM1) + 1-naphthoate (MNXM6044) + O2 (MNXM735438) = cis-1,2-Dihydroxy-1,2-dihydro-8-carboxynaphthalene (MNXM46902) + NAD(+) (MNXM8)
Mass and charge balanced.
Compounds:
- NADH (MNXM10; chebi:57945), C21H27N7O14P2, charge -2, SMILES NC(=O)C1=CN([C@@H]2O[C@H](COP(=O)([O-])OP(=O)([O-])OC[C@H]3O[C@@H](N4C=NC5=C4N=CN=C5N)[C@H](O)[C@@H]3O)[C@@H](O)[C@H]2O)C=CC1
- H(+) (MNXM1; mnx:PROTON), H, charge 1, SMILES [H+]
- 1-naphthoate (MNXM6044; chebi:36298), C11H7O2, charge -1, SMILES O=C([O-])C1=C2C=CC=CC2=CC=C1
- O2 (MNXM735438; chebi:15379), O2, charge 0, SMILES O=O
- cis-1,2-Dihydroxy-1,2-dihydro-8-carboxynaphthalene (MNXM46902; keggC:C14092), C11H10O4, charge 0, SMILES O=C(O)C1=CC=CC2=C1[C@@H](O)[C@@H](O)C=C2
- NAD(+) (MNXM8; chebi:57540), C21H26N7O14P2, charge -1, SMILES NC(=O)C1=CC=C[N+]([C@@H]2O[C@H](COP(=O)([O-])OP(=O)([O-])OC[C@H]3O[C@@H](N4C=NC5=C4N=CN=C5N)[C@H](O)[C@@H]3O)[C@@H](O)[C@H]2O)=C1
EC numbers: 1.14.12.-

The same reaction in each source database:
- KEGG R06919: 1-Naphthoic acid + Oxygen + NADH + H+ <=> cis-1,2-Dihydroxy-1,2-dihydro-8-carboxynaphthalene + NAD+
- ModelSEED rxn04728 (R06919): NADH + O2 + H+ + 1-Naphthoic acid = NAD + cis-1,2-Dihydroxy-1,2-dihydro-8-carboxynaphthalene
